MNXR175887: RXN-1103.c

Reaction: (E)-4-coumarate + H(+) + O2 + NADPH = (E)-caffeate + NADP(+) + H2O
Mass and charge balanced.
Compounds:
- (E)-4-coumarate (MNXM1370019; chebi:12876), C9H7O3, charge -1, SMILES O=C([O-])/C=C/C1=CC=C(O)C=C1
- H(+) (MNXM1; mnx:PROTON), H, charge 1, SMILES [H+]
- O2 (MNXM735438; chebi:15379), O2, charge 0, SMILES O=O
- NADPH (MNXM738702; chebi:57783), C21H26N7O17P3, charge -4, SMILES NC(=O)C1=CN([C@@H]2O[C@H](COP(=O)([O-])OP(=O)([O-])OC[C@H]3O[C@@H](N4C=NC5=C4N=CN=C5N)[C@H](OP(=O)([O-])[O-])[C@@H]3O)[C@@H](O)[C@H]2O)C=CC1
- (E)-caffeate (MNXM1370997; chebi:57770), C9H7O4, charge -1, SMILES O=C([O-])/C=C/C1=CC(O)=C(O)C=C1
- NADP(+) (MNXM5; chebi:58349), C21H25N7O17P3, charge -3, SMILES NC(=O)C1=CC=C[N+]([C@@H]2O[C@H](COP(=O)([O-])OP(=O)([O-])OC[C@H]3O[C@@H](N4C=NC5=C4N=CN=C5N)[C@H](OP(=O)([O-])[O-])[C@@H]3O)[C@@H](O)[C@H]2O)=C1
- H2O (WATER; mnx:WATER), H2O, charge 0, SMILES [H]O[H]

The same reaction in each source database:
- ModelSEED rxn21324 (RXN-1103.c; p-coumarate 3-hydroxylase): NADPH + O2 + H+ + 4-Coumarate = H2O + NADP + Caffeate
- ModelSEED rxn21325 (RXN-1103.r; p-coumarate 3-hydroxylase): NADPH + O2 + H+ + 4-Coumarate = H2O + NADP + Caffeate
- ModelSEED rxn33076 (p-coumarate 3-hydroxylase; rxn1067_m): NADPH + O2 + H+ + 4-Coumarate = H2O + NADP + Caffeate
